Compound: Gambieric acid B
KEGG compound C16886

[Properties]
  Formula: C60H94O16
  Exact mass: 1070.6542
  Mol weight: 1071.3788

[Classification]
  Natural toxins > Marine biotoxins > Ciguatera fish poisoning; CFP > Cyclic polyethers

[Cross-references]
  CAS: 141363-65-7
  PubChem: 96023389
  ChEBI: 80778
  KNApSAcK: C00016807
  NIKKAJI: J1.427.142B
